# SDK2
Organism: Homo sapiens
Protein name: Protein sidekick-2

Receptors in cell-cell communication lists:
CLEC4A (C-type lectin domain family 4 member A): listed by Cellinker (via LIANA), NicheNet v2
CADM4 (Cell adhesion molecule 4): listed by NicheNet v2
DLG3 (MAGUK scaffold protein DLG3): listed by NicheNet v1; predicted
DLG4 (MAGUK scaffold protein DLG4): listed by NicheNet v1; predicted
GRIN1 (Glutamate receptor ionotropic, NMDA 1): listed by NicheNet v1; predicted